Reaction: S-Adenosyl-L-methionine + N-Acetyl-N6,N6,O-tridemethylpuromycin-5'-phosphate <-> S-Adenosyl-L-homocysteine + N-Acetyl-N6,O-didemethylpuromycin-5'-phosphate (SABIO-RK)
Pathways: Biosynthesis of secondary metabolites; Biosynthesis of various secondary metabolites - part 2; Metabolic pathways; Puromycin biosynthesis
KEGG Reaction: R05673